Curated chemical-gene interactions, Comparative Toxicogenomics Database
Organism: Rattus norvegicus

Interactions in context:
- the compound inhibits the reaction [Paraquat results in decreased secretion of AGER protein modified form] (PMID 30726711)
- the compound inhibits the reaction [Paraquat results in increased expression of AGER mRNA] (PMID 30726711)
- the compound inhibits the reaction [Thioacetamide results in increased expression of AGER protein] (PMID 39489394)
- the compound inhibits the reaction [Thioacetamide results in decreased expression of ALB protein] (PMID 39489394)
- the compound inhibits the reaction [Doxorubicin results in increased expression of BAX protein] (PMID 26036690)
- the compound inhibits the reaction [Arsenic Trioxide results in decreased expression of BCL2 protein] (PMID 37689273)
- the compound inhibits the reaction [Doxorubicin results in decreased expression of BCL2 protein] (PMID 26036690)
- the compound inhibits the reaction [Arsenic Trioxide results in increased expression of CASP1 protein] (PMID 37689273)
- the compound inhibits the reaction [Doxorubicin results in increased expression of CASP3 protein] (PMID 26036690)
- the compound inhibits the reaction [Arsenic Trioxide results in increased expression of CST3 protein] (PMID 37689273)
- the compound inhibits the reaction [Paraquat results in increased expression of CTNNB1 protein] (PMID 30726711)
- the compound inhibits the reaction [Paraquat results in increased expression of CXCL8 protein] (PMID 30726711)
- the compound inhibits the reaction [Thioacetamide results in increased activity of GPT protein] (PMID 39489394)
- the compound inhibits the reaction [Arsenic Trioxide results in increased expression of HAVCR1 protein] (PMID 37689273)
- the compound inhibits the reaction [Estradiol results in increased expression of HIF1A mRNA] (PMID 32228192)
- the compound inhibits the reaction [Paraquat results in increased expression of HMGB1 mRNA] (PMID 30726711)
- the compound inhibits the reaction [Thioacetamide results in increased expression of HMGB1 protein] (PMID 39489394)
- the compound inhibits the reaction [Thioacetamide results in decreased expression of HMOX1 protein] (PMID 39489394)
- the compound inhibits the reaction [Doxorubicin results in increased expression of IKBKB protein] (PMID 26036690)
- the compound inhibits the reaction [Arsenic Trioxide results in decreased expression of IL10 protein] (PMID 37689273)
- the compound inhibits the reaction [Thioacetamide results in decreased expression of IL10 protein] (PMID 39489394)
- the compound inhibits the reaction [Arsenic Trioxide results in increased expression of IL1B protein] (PMID 37689273)
- the compound inhibits the reaction [Thioacetamide results in increased expression of IL1B protein] (PMID 39489394)
- the compound inhibits the reaction [Arsenic Trioxide results in increased expression of IL6 protein] (PMID 37689273)
- the compound inhibits the reaction [Estradiol results in increased expression of IL6 protein] (PMID 32228192)
- the compound inhibits the reaction [Thioacetamide results in increased expression of IL6 mRNA] (PMID 39489394)
- the compound inhibits the reaction [Thioacetamide results in increased expression of IL6 protein] (PMID 39489394)
- the compound inhibits the reaction [Arsenic Trioxide results in increased expression of MIR181A-1 mRNA] (PMID 37689273)
- the compound inhibits the reaction [Arsenic Trioxide results in decreased expression of MIR23B mRNA] (PMID 37689273)
- the compound inhibits the reaction [Paraquat results in increased expression of MMP9 protein] (PMID 30726711)
- the compound inhibits the reaction [Arsenic Trioxide results in increased expression of MPO protein] (PMID 37689273)
- the compound inhibits the reaction [Thioacetamide results in decreased expression of NFE2L2 protein] (PMID 39489394)
- the compound inhibits the reaction [Thioacetamide results in increased expression of NFKB1 protein] (PMID 39489394)
- the compound inhibits the reaction [Arsenic Trioxide results in decreased expression of NFKBIA protein] (PMID 37689273)
- the compound inhibits the reaction [Arsenic Trioxide results in increased expression of NLRP3 protein] (PMID 37689273)
- the compound inhibits the reaction [Arsenic Trioxide results in increased expression of NOX1 protein] (PMID 37689273)
- the compound inhibits the reaction [Doxorubicin results in increased expression of NPPB protein] (PMID 26036690)
- the compound inhibits the reaction [Arsenic Trioxide results in increased expression of PTGS2 protein] (PMID 37689273)
- the compound inhibits the reaction [Paraquat results in increased expression of PTGS2 mRNA] (PMID 30726711)
- the compound inhibits the reaction [Arsenic Trioxide results in increased expression of PYCARD protein] (PMID 37689273)
- the compound inhibits the reaction [Arsenic Trioxide results in increased expression of RELA protein] (PMID 37689273)
- the compound inhibits the reaction [Doxorubicin results in increased expression of RELA protein] (PMID 26036690)
- the compound inhibits the reaction [Arsenic Trioxide results in decreased expression of SIRT1 mRNA] (PMID 37689273)
- the compound inhibits the reaction [Doxorubicin results in decreased expression of SOD2 protein] (PMID 26036690)
- the compound inhibits the reaction [Arsenic Trioxide results in increased expression of TGFB1 protein] (PMID 37689273)
- the compound inhibits the reaction [Arsenic Trioxide results in increased expression of TLR4 mRNA] (PMID 37689273)
- the compound inhibits the reaction [Thioacetamide results in increased expression of TLR4 protein] (PMID 39489394)
- the compound inhibits the reaction [Arsenic Trioxide results in increased expression of TNF protein] (PMID 37689273)
- the compound inhibits the reaction [Doxorubicin results in increased expression of TNF protein] (PMID 26036690)
- the compound inhibits the reaction [Thioacetamide results in increased expression of TNF mRNA] (PMID 39489394)
- the compound inhibits the reaction [Thioacetamide results in increased expression of TNF protein] (PMID 39489394)
- the compound inhibits the reaction [Estradiol results in increased expression of VEGFA protein] (PMID 32228192)
- the compound inhibits the reaction [Paraquat results in increased expression of VEGFA protein] (PMID 30726711)

Effects on cell and tissue processes:
- the compound inhibits the reaction [Thioacetamide results in increased alkaline phosphatase activity], in Serum (PMID 39489394)
- the compound results in increased bone mineralization, in Skull, Osteoblasts, Cells, Cultured (PMID 26968635)
- the compound inhibits the reaction [Paraquat results in decreased cell redox homeostasis], in Lung (PMID 30726711)
- the compound inhibits the reaction [[Paraquat results in decreased cell redox homeostasis] which results in decreased abundance of Antioxidants], in Lung (PMID 30726711)
- the compound inhibits the reaction [[Arsenic Trioxide affects creatinine metabolic process] which results in increased abundance of Creatinine], in Serum (PMID 37689273)
- the compound inhibits the reaction [[Arsenic Trioxide results in increased detection of oxidative stress] which results in increased abundance of Malondialdehyde], in Kidney (PMID 37689273)
- the compound inhibits the reaction [[Thioacetamide results in increased detection of oxidative stress] which results in decreased abundance of Glutathione], in Liver (PMID 39489394)
- the compound inhibits the reaction [[Thioacetamide results in increased detection of oxidative stress] which results in decreased superoxide dismutase activity], in Liver (PMID 39489394)
- the compound inhibits the reaction [[Thioacetamide results in increased detection of oxidative stress] which results in increased abundance of Malondialdehyde], in Liver (PMID 39489394)
- the compound inhibits the reaction [[Arsenic Trioxide affects glutathione metabolic process] which results in decreased abundance of Glutathione], in Kidney (PMID 37689273)
- the compound inhibits the reaction [[Estradiol affects glutathione metabolic process] which results in decreased abundance of Glutathione], in Uterus (PMID 32228192)
- the compound inhibits the reaction [Arsenic Trioxide results in decreased glutathione peroxidase activity], in Kidney (PMID 37689273)
- the compound inhibits the reaction [Thioacetamide results in increased lactate dehydrogenase activity], in Serum (PMID 39489394)
- the compound inhibits the reaction [[Thioacetamide results in increased L-alanine:2-oxoglutarate aminotransferase activity] which results in increased activity of GPT protein], in Serum (PMID 39489394)
- the compound inhibits the reaction [Thioacetamide results in increased L-aspartate:2-oxoglutarate aminotransferase activity], in Serum (PMID 39489394)
- the compound inhibits the reaction [Thioacetamide results in increased leukocyte migration involved in inflammatory response], in Liver (PMID 39489394)
- the compound inhibits the reaction [[Arsenic Trioxide results in increased lipid oxidation] which results in increased abundance of Malondialdehyde], in Kidney (PMID 37689273)
- the compound inhibits the reaction [Doxorubicin results in increased lipid oxidation], in Heart (PMID 26036690)
- the compound inhibits the reaction [Paraquat results in increased lipid oxidation], in Lung (PMID 30726711)
- the compound inhibits the reaction [[Paraquat results in increased lipid oxidation] which results in increased abundance of Malondialdehyde], in Lung (PMID 30726711)
- the compound inhibits the reaction [Thioacetamide results in increased necrotic cell death], in Hepatocytes (PMID 39489394)
- the compound inhibits the reaction [Paraquat results in increased negative regulation of superoxide dismutase activity], in Lung (PMID 30726711)
- the compound inhibits the reaction [Doxorubicin results in increased positive regulation of apoptotic process], in Heart (PMID 26036690)
- the compound inhibits the reaction [Paraquat results in increased positive regulation of collagen biosynthetic process], in Lung (PMID 30726711)
- the compound inhibits the reaction [[Paraquat results in increased positive regulation of collagen biosynthetic process] which results in increased abundance of Hydroxyproline], in Lung (PMID 30726711)
- the compound inhibits the reaction [Paraquat results in increased positive regulation of cytolysis], in Tissues (PMID 30726711)
- the compound inhibits the reaction [Paraquat results in increased positive regulation of oxidoreductase activity], in Lung (PMID 30726711)
- the compound inhibits the reaction [[Paraquat results in increased positive regulation of oxidoreductase activity] which results in decreased activity of XDH protein], in Lung (PMID 30726711)
- the compound inhibits the reaction [Paraquat results in increased positive regulation of phosphatidylinositol 3-kinase signaling], in Lung (PMID 30726711)
- the compound inhibits the reaction [Paraquat results in increased positive regulation of protein kinase B signaling], in Lung (PMID 30726711)
- the compound inhibits the reaction [Doxorubicin results in decreased regulation of systemic arterial blood pressure], in Cardiovascular System (PMID 26036690)
- the compound inhibits the reaction [Arsenic Trioxide results in decreased superoxide dismutase activity], in Kidney (PMID 37689273)
- the compound inhibits the reaction [Estradiol results in decreased superoxide dismutase activity], in Uterus (PMID 32228192)
- the compound inhibits the reaction [Thioacetamide results in decreased superoxide dismutase activity], in Liver (PMID 39489394)
- the compound inhibits the reaction [[Thioacetamide affects urate metabolic process] which results in increased abundance of Uric Acid], in Serum (PMID 39489394)
- the compound inhibits the reaction [[Arsenic Trioxide affects urea metabolic process] which results in increased abundance of Urea], in Serum (PMID 37689273)

Compound: Febuxostat (MeSH D000069465)
